OptFlux repository model iMA871: D-Erythrose/Erythritol metabolism
Organism: an organism that the file does not name
7 reactions and 1 gene.

1. Ketotetrose-phosphate aldolase, EC 4.1.2.2
   L-Erythrulose 1-phosphate_C4H9O7P => Formaldehyde_CH2O + D-Glyceraldehyde 3-phosphate_C3H7O6P  (cytoplasm)

2. Erythrulose kinase
   D-Erythrose_C4H8O4 + ATP_C10H16N5O13P3 => D-Erythrose 4-phosphate_C4H9O7P + ADP_C10H15N5O10P2  (cytoplasm)

3. Erythrose 4-phosphate phosphatase
   H2O_H2O + D-Erythrose 4-phosphate_C4H9O7P => Orthophosphate_H3O4P + D-Erythrose_C4H8O4  (cytoplasm)

4. Glycerol dehydrogenase, EC 1.1.1.72
   D-Erythrose_C4H8O4 + NADPH_C21H30N7O17P3 => Erythritol_C4H10O4 + NADP(+)_C21H28N7O17P3  (cytoplasm)
   Genes: g196413

5. Erythrose reductase
   Erythritol_C4H10O4 + NAD(+)_C21H27N7O14P2 => NADH_C21H29N7O14P2 + D-Erythrose_C4H8O4  (cytoplasm)

6. Erythrose dehydrogenase
   Erythritol_C4H10O4 + NAD(+)_C21H27N7O14P2 => NADH_C21H29N7O14P2 + L-Erythrulose_C4H8O4  (cytoplasm)

7. Erythrulose kinase
   L-Erythrulose_C4H8O4 + ATP_C10H16N5O13P3 => L-Erythrulose 1-phosphate_C4H9O7P + ADP_C10H15N5O10P2  (cytoplasm)